papaverine biosynthesis

Organisms with evidence: Papaver somniferum
Source: PlantCyc 17.0

Reaction steps:
1. (S)-coclaurine + a reduced [NADPH-hemoprotein reductase] + dioxygen => (S)-6-O-methylnorlaudanosoline + an oxidized [NADPH-hemoprotein reductase] + H2O (EC 1.14.14; RXN-14879)
   no enzyme is linked to this step in the database
2. S-adenosyl-L-methionine + (S)-6-O-methylnorlaudanosoline => S-adenosyl-L-homocysteine + (S)-norreticuline + H+ (EC 2.1.1.121; 2.1.1.121-RXN)
   enzyme: 6-O-methylnorlaudanosoline 4'-O-methyltransferase [Papaver somniferum], encoded by 4'OMT
3. S-adenosyl-L-methionine + (S)-norreticuline => (S)-norlaudanine + S-adenosyl-L-homocysteine + H+ (EC 2.1.1; RXN-14869)
   enzyme: norreticuline 7-O-methyltransferase [Papaver somniferum], encoded by N7OMT
4. S-adenosyl-L-methionine + (S)-norlaudanine => (S)-tetrahydropapaverine + S-adenosyl-L-homocysteine + H+ (EC 2.1.1; RXN-14870)
   no enzyme is linked to this step in the database
5. S-adenosyl-L-methionine + (S)-reticuline => H+ + (S)-laudanine + S-adenosyl-L-homocysteine (EC 2.1.1.291; RXN-8700)
   enzyme: (R,S)-reticuline 7-O-methyltransferase [Papaver somniferum], gene not recorded; evidence: PMID 14675446. Note: The enzyme is a homodimer. It methylates (S)- and (R)-reticuline with equal efficiency.
6. S-adenosyl-L-methionine + (S)-laudanine => (S)-laudanosine + S-adenosyl-L-homocysteine + H+ (EC 2.1.1; RXN-14834)
   no enzyme is linked to this step in the database
7. (S)-laudanosine => (S)-tetrahydropapaverine (RXN-14871)
   no enzyme is linked to this step in the database
8. (S)-tetrahydropapaverine + an oxidized electron carrier => dihydropapaverine + a reduced two electron carrier + H+ (RXN-14872)
   enzyme: tetrahydropapaverine oxidase [Papaver somniferum], encoded by DBOX
   follows step 4
9. dihydropapaverine + an oxidized electron carrier => papaverine + a reduced two electron carrier (RXN-14873)
   enzyme: tetrahydropapaverine oxidase [Papaver somniferum], encoded by DBOX

Genes (3): 4'OMT, N7OMT, DBOX

Identifier: PWY-7363
Pathway class: Isoquinoline and Benzylisoquinoline Alkaloid Biosynthesis
Linked pathways: (S)-coclaurine -> (S)-reticuline biosynthesis I; (S)-reticuline -> (S)-reticuline biosynthesis I
Expected taxonomic range: Viridiplantae
References: PMID 20494383, 23738019, 6529614, 15990041

Summary:
Papaverine is a benzylisoquinoline alkaloid that was first discovered in 1848. It is usually found a minor component in most of the opium poppy varieties. Papaverine has several medicinal activities such as antispasmodic [PMID 6529614] and vasodilatory. It has been used in clinic treatment of cerebral vasospasm [PMID 15990041]. Its biosynthetic route was initially proposed almost a century ago however is still controversial and under debate. Mainly there are two proposed routes, the N-demethylation pathway starting from (S)-reticuline as supported by a recent radio tracer study [PMID 20494383], and the (S)-coclaurine-derived pathway, supported by comparative transcriptome evidence [PMID 23738019]. Only three enzymes of the proposed routes have been identified and characterized, namely 7OMT in the N-demethylation pathway, N7OMT in the (S)-coclaurine-derived pathway, and an oxidase catalyzes the last step shared by both routes.
